Organism: Homo sapiens
Source: miRTarBase
Content: experimentally tested microRNA to target interactions; genes are those of the organism named

Repressed targets with strong evidence (1):
- E2F3 (E2F transcription factor 3): Luciferase reporter assay, Western blotting, qRT-PCR (site ucacCCCGAAUUGUCCUUCCUCCu); PMID 35237319

Weak evidence from HITS-CLIP, PMID 19536157 (1):
- ICOSLG (inducible T cell costimulator ligand)

Weak evidence from HITS-CLIP, PMID 23313552 (3):
- CAV1 (caveolin 1)
- NEGR1 (neuronal growth regulator 1)
- XPO6 (exportin 6)

Weak evidence from HITS-CLIP, PMID 23824327 (12):
- CDK12 (cyclin dependent kinase 12)
- CRISPLD2 (cysteine rich secretory protein LCCL domain containing 2)
- DGKD (diacylglycerol kinase delta)
- DGKH (diacylglycerol kinase eta)
- EBNA1BP2 (EBNA1 binding protein 2)
- EEF1E1 (eukaryotic translation elongation factor 1 epsilon 1)
- GABRB2 (gamma-aminobutyric acid type A receptor subunit beta2)
- PIP4K2A (phosphatidylinositol-5-phosphate 4-kinase type 2 alpha)
- POLG (DNA polymerase gamma, catalytic subunit)
- SLC25A17 (solute carrier family 25 member 17)
- TAF8 (TATA-box binding protein associated factor 8)
- WIPF2 (WAS/WASL interacting protein family member 2)

Weak evidence from HITS-CLIP, PMID 28735896 (1):
REG3A

Weak evidence from PAR-CLIP, PMID 20371350 (23):
UNC119B, RAB6C, EFHD2, FN3K, VASN, GRWD1, PEG10, KLK10, LINGO1, IL21R, ALKBH5, IWS1, PLAGL2, HIPK1, MEX3A, SAMD4B, RUNX3, EN2, NKAP, CACNG7, SET, CSF1, DBNDD2

Weak evidence from PAR-CLIP, PMID 21572407 (7):
RAB34, MTHFR, PNRC2, CCNG1, BMPR1A, PEX11B, ZBTB4

Weak evidence from PAR-CLIP, PMID 22012620 (6):
CECR2, CHD4, EDA2R, KREMEN1, PFN1, TMEM164

Weak evidence from PAR-CLIP, PMID 22100165 (5):
- LUZP1 (leucine zipper protein 1)
- LYSET (lysosomal enzyme trafficking factor)
- MUCL3 (mucin like 3)
- PLCG1 (phospholipase C gamma 1)
- RAD51B (RAD51 paralog B)

Weak evidence from PAR-CLIP, PMID 23446348 (9):
NIPAL3, RTL8A, CDK2, ZNF529, DNAJC8, POLR1D, SLC25A37, PYCARD, UBE2D3

Weak evidence from PAR-CLIP, PMID 23592263 (116):
- CNNM4 (cyclin and CBS domain divalent metal cation transport mediator 4)
- HMX1 (H6 family homeobox 1)
- HACE1 (HECT domain and ankyrin repeat containing E3 ubiquitin protein ligase 1)
- GPHA2 (glycoprotein hormone subunit alpha 2)
- THBS1 (thrombospondin 1)
- EVI5L (ecotropic viral integration site 5 like)
- B4GALT1 (beta-1,4-galactosyltransferase 1)
- NACC2 (NACC family member 2)
- PACSIN1 (protein kinase C and casein kinase substrate in neurons 1)
- STMN3 (stathmin 3)
- MTSS2 (MTSS I-BAR domain containing 2)
- CRTC2 (CREB regulated transcription coactivator 2)
- GPRC5A (G protein-coupled receptor class C group 5 member A)
- SLC2A4 (solute carrier family 2 member 4)
- SMYD1 (SET and MYND domain containing 1)
- ILRUN (inflammation and lipid regulator with UBA-like and NBR1-like domains)
- CLPSL1 (colipase like 1)
- BTRC (beta-transducin repeat containing E3 ubiquitin protein ligase)
- PHB2 (prohibitin 2)
- COPS7B (COP9 signalosome subunit 7B)
- GNB2 (G protein subunit beta 2)
- ZNF444 (zinc finger protein 444)
- PLEKHM3 (pleckstrin homology domain containing M3)
- EMID1 (EMI domain containing 1)
- SAP18 (Sin3A associated protein 18)
- NOVA2 (NOVA alternative splicing regulator 2)
- ZMAT5 (zinc finger matrin-type 5)
- TGIF1 (TGFB induced factor homeobox 1)
- CAPZB (capping actin protein of muscle Z-line subunit beta)
- PLA2G2F (phospholipase A2 group IIF)
- NFAT5 (nuclear factor of activated T cells 5)
- PPIF (peptidylprolyl isomerase F)
- AOC3 (amine oxidase copper containing 3)
- HACD2 (3-hydroxyacyl-CoA dehydratase 2)
- CILK1 (ciliogenesis associated kinase 1)
- NSUN4 (NOP2/Sun RNA methyltransferase 4)
- NRBP1 (nuclear receptor binding protein 1)
- MPDU1 (mannose-P-dolichol utilization defect 1)
- NAA50 (N-alpha-acetyltransferase 50, NatE catalytic subunit)
- TOB2 (transducer of ERBB2, 2)
- ZNF17 (zinc finger protein 17)
- SEH1L (SEH1 like nucleoporin)
- BICDL1 (BICD family like cargo adaptor 1)
- WIZ (WIZ zinc finger)
- BTF3L4 (basic transcription factor 3 like 4)
- GBA2 (glucosylceramidase beta 2)
- HBP1 (HMG-box transcription factor 1)
- RAD50 (RAD50 double strand break repair protein)
- SHISA6 (shisa family member 6)
- ZNF689 (zinc finger protein 689)
- SDC4 (syndecan 4)
- SALL2 (spalt like transcription factor 2)
- SMIM7 (small integral membrane protein 7)
- LCE1A (late cornified envelope 1A)
- TRAF1 (TNF receptor associated factor 1)
- HCFC1 (host cell factor C1)
- CCL11 (C-C motif chemokine ligand 11)
- RECK (reversion inducing cysteine rich protein with kazal motifs)
- THY1 (Thy-1 cell surface antigen)
- FAAH (fatty acid amide hydrolase)
- GLYR1 (glyoxylate reductase 1 homolog)
- PDE7B (phosphodiesterase 7B)
- FAM168A (family with sequence similarity 168 member A)
- HMGXB3 (HMG-box containing 3)
- STARD3 (StAR related lipid transfer domain containing 3)
- SUPT16H (SPT16 homolog, facilitates chromatin remodeling subunit)
- ZBTB45 (zinc finger and BTB domain containing 45)
- NAV2 (neuron navigator 2)
- RAB15 (RAB15, member RAS oncogene family)
- YWHAG (tyrosine 3-monooxygenase/tryptophan 5-monooxygenase activation protein gamma)
- HIF3A (hypoxia inducible factor 3 subunit alpha)
- SESN2 (sestrin 2)
- RNASEH2B (ribonuclease H2 subunit B)
- WNT3 (Wnt family member 3)
- RNF157 (ring finger protein 157)
- VWA1 (von Willebrand factor A domain containing 1)
- ANKRD40 (ankyrin repeat domain 40)
- ARHGDIA (Rho GDP dissociation inhibitor alpha)
- GPR107 (G protein-coupled receptor 107)
- ATG13 (autophagy related 13)
- TNRC6B (trinucleotide repeat containing adaptor 6B)
- ASCL2 (achaete-scute family bHLH transcription factor 2)
- KCNA5 (potassium voltage-gated channel subfamily A member 5)
- SIPA1 (signal-induced proliferation-associated 1)
- ASTN2 (astrotactin 2)
- HDAC5 (histone deacetylase 5)
- KSR2 (kinase suppressor of ras 2)
- SLC38A7 (solute carrier family 38 member 7)
- GLG1 (golgi glycoprotein 1)
- CS (citrate synthase)
- SORCS2 (sortilin related VPS10 domain containing receptor 2)
- PRR12 (proline rich 12)
- SNRPD3 (small nuclear ribonucleoprotein D3 polypeptide)
- MIDN (midnolin)
- TEDDM1 (transmembrane epididymal protein 1)
- PHF12 (PHD finger protein 12)
- YWHAZ (tyrosine 3-monooxygenase/tryptophan 5-monooxygenase activation protein zeta)
- NKD2 (NKD inhibitor of Wnt signaling pathway 2)
- DTHD1 (death domain containing 1)
- CALR (calreticulin)
- CAVIN1 (caveolae associated protein 1)
- SOX11 (SRY-box transcription factor 11)
- C1orf226 (chromosome 1 open reading frame 226)
- VPS4A (vacuolar protein sorting 4 homolog A)
- RASGRP3 (RAS guanyl releasing protein 3)
- PAX2 (paired box 2)
- SNU13 (small nuclear ribonucleoprotein 13)
- PSMD11 (proteasome 26S subunit, non-ATPase 11)
- CHAC1 (ChaC glutathione specific gamma-glutamylcyclotransferase 1)
- ZC3HAV1L (ZC3HAV1 like)
- MGAT5 (alpha-1,6-mannosylglycoprotein 6-beta-N-acetylglucosaminyltransferase)
- CBS (cystathionine beta-synthase)
- NUAK2 (NUAK family kinase 2)
- KLF13 (KLF transcription factor 13)
- CDCA8 (cell division cycle associated 8)
- WRN (WRN RecQ like helicase)

Weak evidence from PAR-CLIP, PMID 24398324 (2):
MAG, SMAD7

Weak evidence from PAR-CLIP, PMID 26701625 (38):
- PLXNB1 (plexin B1)
- WBP2 (WW domain binding protein 2)
- GNB1 (G protein subunit beta 1)
- PKM (pyruvate kinase M1/2)
- HNRNPUL1 (heterogeneous nuclear ribonucleoprotein U like 1)
- HPCAL1 (hippocalcin like 1)
- PPP1R9B (protein phosphatase 1 regulatory subunit 9B)
- AMOTL1 (angiomotin like 1)
- KDM2A (lysine demethylase 2A)
- RAB5B (RAB5B, member RAS oncogene family)
- LRRC59 (leucine rich repeat containing 59)
- MSI2 (musashi RNA binding protein 2)
- PIP4K2C (phosphatidylinositol-5-phosphate 4-kinase type 2 gamma)
- PPP2R2A (protein phosphatase 2 regulatory subunit Balpha)
- RUSF1 (RUS family member 1)
- LMNB2 (lamin B2)
- EHD2 (EH domain containing 2)
- NPLOC4 (NPL4 homolog, ubiquitin recognition factor)
- PPP1R18 (protein phosphatase 1 regulatory subunit 18)
- RPL13A (ribosomal protein L13a)
- ADAMTSL1 (ADAMTS like 1)
- CDK6 (cyclin dependent kinase 6)
- SOCS7 (suppressor of cytokine signaling 7)
- RAB5C (RAB5C, member RAS oncogene family)
- CHERP (calcium homeostasis endoplasmic reticulum protein)
- SETD7 (SET domain containing 7, histone lysine methyltransferase)
- ZNF496 (zinc finger protein 496)
- HIC2 (HIC ZBTB transcriptional repressor 2)
- IER3 (immediate early response 3)
- CBL (Cbl proto-oncogene)
- ARL2 (ARF like GTPase 2)
- NDRG1 (N-myc downstream regulated 1)
- PHC2 (polyhomeotic homolog 2)
- TPD52L2 (TPD52 like 2)
- NCEH1 (neutral cholesterol ester hydrolase 1)
- COL1A1 (collagen type I alpha 1 chain)
- GMEB2 (glucocorticoid modulatory element binding protein 2)
- LIF (LIF interleukin 6 family cytokine)

Weak evidence from PAR-CLIP, PMID 27292025 (8):
- OTUD4 (OTU deubiquitinase 4)
- VSTM4 (V-set and transmembrane domain containing 4)
- ZDHHC9 (zDHHC palmitoyltransferase 9)
- ABHD12 (abhydrolase domain containing 12, lysophospholipase)
- GRHL2 (grainyhead like transcription factor 2)
- TRIP13 (thyroid hormone receptor interactor 13)
- ADGRL1 (adhesion G protein-coupled receptor L1)
- WNT8B (Wnt family member 8B)

microRNA: hsa-miR-766-5p
